MNXR159980: O-antigen group O:47 polymerase yielding a very long O antigen chain length (100 repeat units)

Reaction: Periplasmic O antigen group O:47 polysaccharide with a very long chain length (100 repeat units) + 99 undecaprenyl diphosphate = 100 Periplasmic O antigen group O:47 repeat unit on undecaprenyl diphosphate carrier
Not balanced or not checked.
Compounds:
- Periplasmic O antigen group O:47 polysaccharide with a very long chain length (100 repeat units) (MNXM1092351; biggM:OA47_VL)
- undecaprenyl diphosphate (MNXM1364680; chebi:53042), C55H92O7P2, charge 0, SMILES CC(C)=CCCC(C)=CCCC(C)=CCCC(C)=CCCC(C)=CCCC(C)=CCCC(C)=CCCC(C)=CCCC(C)=CCCC(C)=CCCC(C)=CCOP(=O)(O)OP(=O)(O)O
- Periplasmic O antigen group O:47 repeat unit on undecaprenyl diphosphate carrier (MNXM1094368; biggM:udcdpglcnac_a1_3_fucnam_a1_3_gal_O_6_ribt)

The same reaction in each source database:
- BiGG OA47PVL (O-antigen group O:47 polymerase yielding a very long O antigen chain length (100 repeat units)): 99 Undecaprenyl diphosphate + Periplasmic O antigen group O:47 polysaccharide with a very long chain length (100 repeat units) = 100 Periplasmic O antigen group O:47 repeat unit on undecaprenyl diphosphate carrier
